Module: Sphingosine degradation
KEGG module M00100
Class: Pathway modules > Lipid metabolism > Lipid metabolism

## Reaction steps
Step 1: Sphingosine => Sphingosine 1-phosphate. Sphingosine + ATP <=> Sphingosine 1-phosphate + ADP (R01926, EC 2.7.1.91); catalysed by sphingosine kinase (SPHK, K04718). Genes: human SPHK2, SPHK1; budding yeast LCB5, LCB4; Arabidopsis SPHK2, SPHK1.
Step 2: Sphingosine 1-phosphate => Ethanolamine phosphate. Sphingosine 1-phosphate <=> Ethanolamine phosphate + Hexadecenal (R06516, EC 4.1.2.27, 4.1.2.-); catalysed by sphinganine-1-phosphate aldolase (SGPL1, DPL1, K01634). Genes: human SGPL1; budding yeast DPL1; Arabidopsis DPL1.

## Required orthologs, block by block
Step 1: sphingosine kinase (SPHK, K04718)
Step 2: sphinganine-1-phosphate aldolase (SGPL1, DPL1, K01634)

## Logical definition
K04718 K01634

## Pathways
- Sphingolipid metabolism (map00600)
- Metabolic pathways (map01100)
